BREAKFIELD_PREDICTED_ATH-MIR156F
Arabidopsis thaliana, PlantGSEA

Predicted targets of ath-miR156f according to Breakfield et al., Genome Research 2011.

Collection: other

Genes (19):
AT1G62305, AT1G69170, AT2G21840, AT2G46850, AT3G28690, MIR156d, MIR156e, MIR156f, MIR156g, SPL10, SPL11, SPL13A, SPL13B, SPL15, SPL2, SPL3, SPL4, SPL5, SPL9
